An Overview of Autophagy in Helicobacter pylori Infection and Related Gastric Cancer
An Overview of Autophagy in Helicobacter pylori Infection and Related Gastric Cancer. Yihan Yang, et al. Front Cell Infect Microbiol. 2022;12:847716. PMC9033262, F2

Autophagy induced by PI3K-Akt-mTOR signaling pathway in H. pylori-associated gastric cancer. When infected with H. pylori, Akt mediates beclin-1 phosphorylation, which activates the autophagy system, increases Vimentin and 14-3-3 protein simultaneously. Increase the expression of Vimentin can induce autophagy, and then promote the Akt-induced carcinogenesis. When Beclin-1 gene is mutated, autophagy can still be activated via PI3K-Akt-mTOR if Akt-mediated phosphorylation fails.
